Ortholog: Rotavirus non-structural protein 1
KEGG ortholog K27143
Symbol: NSP1

## Pathways
- Virion - Rotavirus (map03271)
